Organism: Ralstonia
Source: RegPrecise 3
Regulator type: Transcription factor
Genomes: Cupriavidus taiwanensis (4 genes); Ralstonia eutropha JMP134 (4 genes); Ralstonia metallidurans CH34 (5 genes); Ralstonia solanacearum GMI1000 (8 genes); Ralstonia eutropha H16 (9 genes); Ralstonia pickettii 12J (8 genes)
Most common sites: AATTCGCAACTTAGTTGCATTGG, AATTCGCAACCTTGTTGCAACAG, TTATTGCAACATTGTTGCGTTTG, CAGTCGCAACTTTGTTGCAATAA, TTGTTGCAACATTGTTGCGTTTG, GAAATGCAACAAGGTTGCATTTA

Regulated gene orthologs, most conserved first:
- omr (predicted zinc-related TonB-dependent outer membrane transporter): 6 of 6 genomes (RALTA_A0134, Reut_A0159, Rmet_0123, RS04851, H16_A0191, Rpic_0522)
- zip (Zinc transporter, ZIP family): 6 of 6 genomes (RALTA_A2241, Reut_A0876, Rmet_2621, RS01372, H16_A2738, Rpic_2432)
- yciC (Putative zinc chaperone, COG0523 family): 5 of 6 genomes (RALTA_A0136, Reut_A0161, Rmet_0125, H16_A0193, Rpic_3703)
- tonB (Component of outer membrane metal uptake system, TonB family): 2 of 6 genomes (RSc1963, Rpic_2116)
- exbB (Component of outer membrane metal uptake system, ExbB family): 2 of 6 genomes (RSc1964, Rpic_2117)
- exbD (Component of outer membrane metal uptake system, ExbD family): 2 of 6 genomes (RSc1965, Rpic_2118)
- yciC2 (Putative zinc chaperone, COG0523 family): 1 of 6 genomes (Rmet_1098)
- omr2 (predicted zinc-related TonB-dependent outer membrane transporter): 1 of 6 genomes (RS00125)
- RSc2728 (hypothetical protein): 1 of 6 genomes (RS00126)
- RSc0594 (hypothetical transmembrane protein): 1 of 6 genomes (RS04852)
- h16_B2121 (hypothetical protein): 1 of 6 genomes (H16_B2121)
- omr3 (predicted zinc-related TonB-dependent outer membrane transporter): 1 of 6 genomes (H16_B2120)
- h16_B2119 (ABC-type transporter, ATPase component): 1 of 6 genomes (H16_B2119)
- h16_B2118 (hypothetical membrane spanning protein): 1 of 6 genomes (H16_B2118)
- h16_B2117 (ABC-type transporter, permease component): 1 of 6 genomes (H16_B2117)
- h16_A0192 (hypothetical transmembrane protein): 1 of 6 genomes (H16_A0192)
- zur (Zinc uptake regulator, Fur family): 1 of 6 genomes (Rpic_3702)

Regulog: Zur - Ralstonia
Biological process: Zinc homeostasis
Effector: Zinc ion, (Zn2+)
Regulator family: FUR
